Reaction: D-Fructose 1,6-bisphosphate <-> D-Glyceraldehyde 3-phosphate + Glycerone phosphate (SABIO-RK) (part 3 of 4)

Methanocaldococcus jannaschii: fructose-bisphosphate aldolase (EC 4.1.2.13).
  - D-Fructose 1,6-bisphosphate => D-Glyceraldehyde 3-phosphate + Glycerone phosphate; rate law Competitive inhibition; recombinant; pH 7.5, 50 °C; concentration(unknown compound) 0.1 mg/ml, concentration(Erythrose-4-phosphate) 0 to 0.002 M, Ki(Erythrose-4-phosphate) 0.00038 M, concentration(D-Fructose 1,6-bisphosphate) 0.0002 to 0.01 M
Methanocaldococcus jannaschii: fructose-bisphosphate aldolase (EC 4.1.2.13), aroA' (Q57843). Source: MJ0400 from Methanocaldococcus jannaschii exhibits fructose-1,6-bisphosphate aldolase activity (PMID 18318840).
  - D-Fructose 1,6-bisphosphate => D-Glyceraldehyde 3-phosphate + Glycerone phosphate; rate law Michaelis-Menten; recombinant; pH 7.5, 50 °C; Km(D-Fructose 1,6-bisphosphate) 0.00043 M, Vmax 5.5e-07 katal g^-1, concentration(D-Fructose 1,6-bisphosphate) 0.0001 to 0.02 M, concentration(unknown compound) 0.1 mg/ml
Micrococcus aerogenes: fructose-bisphosphate aldolase (EC 4.1.2.13). Source: A class I (Schiff base) fructose diphosphate aldolase of prokaryotic origin. Purification and properties of Micrococcus aerogenes aldolase (PMID 4348545).
  - D-Fructose 1,6-bisphosphate => Glycerone phosphate + D-Glyceraldehyde 3-phosphate; rate law Michaelis-Menten; pH 7.5, 25 °C; Vmax 4.517 mol s^-1 mol^-1, Km(D-Fructose 1,6-bisphosphate) 1e-06 M, concentration(unknown compound) 0.0007 mg/ml
Mus musculus: fructose-bisphosphate aldolase (EC 4.1.2.13).
  - D-Fructose 1,6-bisphosphate => Glycerone phosphate + D-Glyceraldehyde 3-phosphate; pH 7, 38 °C; Km(D-Fructose 1,6-bisphosphate) 1.2e-05 M
  - D-Fructose 1,6-bisphosphate => D-Glyceraldehyde 3-phosphate + Glycerone phosphate; pH 7, 27 °C; Km(D-Fructose 1,6-bisphosphate) 2.8e-05 M
Mus musculus: fructose-bisphosphate aldolase (EC 4.1.2.13), Aldoc (P05063). Source: Increased glucose metabolism and ATP level in brain tissue of Huntington's disease transgenic mice (PMID 18721135).
  - D-Fructose 1,6-bisphosphate => D-Glyceraldehyde 3-phosphate + Glycerone phosphate; tissue brain; Vmax 4.783e-06 ± 5.833e-07 mol s^-1 g^-1
  - D-Fructose 1,6-bisphosphate => Glycerone phosphate + D-Glyceraldehyde 3-phosphate; tissue brain; Vmax 3.9e-06 ± 8.167e-07 mol s^-1 g^-1
  - D-Fructose 1,6-bisphosphate => Glycerone phosphate + D-Glyceraldehyde 3-phosphate; tissue brain; Vmax 4.6e-06 ± 6.667e-07 mol s^-1 g^-1
  - D-Fructose 1,6-bisphosphate => D-Glyceraldehyde 3-phosphate + Glycerone phosphate; tissue brain; Vmax 3.967e-06 ± 4.167e-07 mol s^-1 g^-1
Mus musculus: fructose-bisphosphate aldolase (EC 4.1.2.13), Aldoa (P05064). Source: Application of metabolic control analysis to the study of toxic effects of copper in muscle glycolysis (PMID 10069389).
  - D-Fructose 1,6-bisphosphate => Glycerone phosphate + D-Glyceraldehyde 3-phosphate; tissue leg muscle; rate law Michaelis-Menten; pH 7.4, 37 °C; Vmax 0.0001 mol s^-1 g^-1, Km(D-Fructose 1,6-bisphosphate) 0.0001297 M
Mus musculus: fructose-bisphosphate aldolase (EC 4.1.2.13), Aldoa (P05064). Source: Comparison of control analysis data using different approaches: modelling and experiments with muscle extract (PMID 9414093).
  - D-Fructose 1,6-bisphosphate => Glycerone phosphate + D-Glyceraldehyde 3-phosphate; tissue muscle; rate law Michaelis-Menten; pH 7.4, 37 °C; Km(D-Fructose 1,6-bisphosphate) 0.0001297 M, Vmax 0.0001 mol s^-1 g^-1
Mycobacterium tuberculosis: fructose-bisphosphate aldolase (EC 4.1.2.13), fba (P9WQA3). Source: Molecular cloning, expression, purification, and characterization of fructose 1,6-bisphosphate aldolase from Mycobacterium tuberculosis--a novel Class II A tetramer (PMID 15294302).
  - D-Fructose 1,6-bisphosphate => Glycerone phosphate + D-Glyceraldehyde 3-phosphate; rate law Michaelis-Menten; recombinant; pH 7.3, 28 °C; kcat 21 ± 0.1 s^-1, concentration(unknown compound) 0.00015 to 0.0005 mg/ml, concentration(D-Fructose 1,6-bisphosphate) 4e-06 to 0.000203 M, Km(D-Fructose 1,6-bisphosphate) 2.03e-05 ± 3e-07 M
Oryctolagus cuniculus: fructose-bisphosphate aldolase (EC 4.1.2.13).
  - D-Fructose 1,6-bisphosphate => Glycerone phosphate + D-Glyceraldehyde 3-phosphate; rate law Michaelis-Menten; pH 8, 37 °C; Vmax 0.0004167 M s^-1 g^-1, Km(D-Fructose 1,6-bisphosphate) 9.2e-06 M, concentration(D-Fructose 1,6-bisphosphate) 2e-08 to 5e-06 M
  - D-Fructose 1,6-bisphosphate => D-Glyceraldehyde 3-phosphate + Glycerone phosphate; rate law Michaelis-Menten; pH 8.5, 20 °C; concentration(D-Fructose 1,6-bisphosphate) 0 to 6e-05 M, kcat 16.83 ± 2.5 s^-1, concentration(unknown compound) 2.5e-08 M, Km(D-Fructose 1,6-bisphosphate) 3.6e-06 ± 5e-07 M
  - D-Fructose 1,6-bisphosphate => D-Glyceraldehyde 3-phosphate + Glycerone phosphate; rate law Michaelis-Menten; pH 8.5, 20 °C; concentration(unknown compound) 2.5e-08 M, kcat 17 ± 2.333 s^-1, concentration(D-Fructose 1,6-bisphosphate) 0 to 6e-05 M, Km(D-Fructose 1,6-bisphosphate) 9.6e-06 ± 8e-07 M
  - D-Fructose 1,6-bisphosphate => D-Glyceraldehyde 3-phosphate + Glycerone phosphate; pH 7, 38 °C; concentration(D-Fructose 1,6-bisphosphate) 0.0022 to 0.008 M, concentration(unknown compound) 0.025 to 0.05 mg/ml, Keq 9.9e-05 ± 1.5e-06 M, kcat 7.667 s^-1
  - D-Fructose 1,6-bisphosphate => D-Glyceraldehyde 3-phosphate + Glycerone phosphate; rate law Competitive inhibition; pH 7.5; Ki(ATP) 0.00047 M, concentration(ATP) 0.003 M, concentration(D-Fructose 1,6-bisphosphate) 2e-05 to 0.0005 M
  - D-Fructose 1,6-bisphosphate => Glycerone phosphate + D-Glyceraldehyde 3-phosphate; rate law Michaelis-Menten; pH 7.5, 25 °C; Vmax 0.0007 ± 3.333e-05 mol s^-1 g^-1, Km(D-Fructose 1,6-bisphosphate) 1.2e-05 ± 2e-06 M, kcat 27.7 s^-1
  - D-Fructose 1,6-bisphosphate => D-Glyceraldehyde 3-phosphate + Glycerone phosphate; rate law Michaelis-Menten; pH 7.2, 37 °C; concentration(unknown compound) 0.0005 to 0.005 mg/ml, Km(D-Fructose 1,6-bisphosphate) 1.3e-06 ± 1.6e-07 M, concentration(D-Fructose 1,6-bisphosphate) 0.0001 M
  - D-Fructose 1,6-bisphosphate => Glycerone phosphate + D-Glyceraldehyde 3-phosphate; rate law Michaelis-Menten; pH 7.5, 5 °C; concentration(D-Fructose 1,6-bisphosphate) 0.0001 M, Km(D-Fructose 1,6-bisphosphate) 4.11e-06 ± 4e-08 M, concentration(unknown compound) 0.0005 to 0.005 mg/ml
Oryctolagus cuniculus: fructose-bisphosphate aldolase (EC 4.1.2.13). Source: Molecular and catalytic properties of aldolase C (PMID 4982047).
  - D-Fructose 1,6-bisphosphate => Glycerone phosphate + D-Glyceraldehyde 3-phosphate; tissue brain; rate law Michaelis-Menten; pH 7.5, 25 °C; Km(D-Fructose 1,6-bisphosphate) 3e-06 M, concentration(unknown compound) 0.0007 mg/ml, Vmax 16.67 mol s^-1 mol^-1
  - D-Glyceraldehyde 3-phosphate + Glycerone phosphate => D-Fructose 1,6-bisphosphate; tissue brain; rate law Michaelis-Menten; pH 7.5, 25 °C; Vmax 81.67 mol s^-1 mol^-1, concentration(Glycerone phosphate) 0.002 M, Km(Glycerone phosphate) 0.0003 M
  - D-Glyceraldehyde 3-phosphate + Glycerone phosphate => D-Fructose 1,6-bisphosphate; tissue brain; rate law Michaelis-Menten; pH 7.5, 25 °C; concentration(D-Glyceraldehyde 3-phosphate) 0.002 M, Km(D-Glyceraldehyde 3-phosphate) 0.0008 M, Vmax 81.67 mol s^-1 mol^-1
Oryctolagus cuniculus: fructose-bisphosphate aldolase (EC 4.1.2.13). Source: Catalytic and immunochemical properties of homomeric and heteromeric combinations of aldolase subunits (PMID 5542002).
  - D-Fructose 1,6-bisphosphate => Glycerone phosphate + D-Glyceraldehyde 3-phosphate; rate law Michaelis-Menten; pH 7.5, 25 °C; Vmax 8.333e-05 to 0.0001333 mol s^-1 g^-1, Km(D-Fructose 1,6-bisphosphate) 2e-06 M
  - D-Fructose 1,6-bisphosphate => Glycerone phosphate + D-Glyceraldehyde 3-phosphate; rate law Michaelis-Menten; pH 7.5, 25 °C; Km(D-Fructose 1,6-bisphosphate) 3e-06 M, Vmax 8.667e-05 mol s^-1 g^-1
Oryctolagus cuniculus: fructose-bisphosphate aldolase (EC 4.1.2.13), ALDOA (P00883). Source: Snapshots of catalysis: the structure of fructose-1,6-(bis)phosphate aldolase covalently bound to the substrate dihydroxyacetone phosphate (PMID 11705376).
  - D-Fructose 1,6-bisphosphate => Glycerone phosphate + D-Glyceraldehyde 3-phosphate; tissue muscle; kcat 14 ± 1 s^-1, Km(D-Fructose 1,6-bisphosphate) 1.2e-05 ± 5e-07 M
Oryctolagus cuniculus: fructose-bisphosphate aldolase (EC 4.1.2.13), ALDOA (P00883). Source: A conserved glutamate residue exhibits multifunctional catalytic roles in D-fructose-1,6-bisphosphate aldolases (PMID 11779856).
  - D-Fructose 1,6-bisphosphate => Glycerone phosphate + D-Glyceraldehyde 3-phosphate; tissue muscle; kcat 36.9 ± 1.5 s^-1, Km(D-Fructose 1,6-bisphosphate) 5.7e-06 ± 1.1e-06 M, concentration(D-Fructose 1,6-bisphosphate) 1e-05 to 0.001 M
  - D-Fructose 1,6-bisphosphate => D-Glyceraldehyde 3-phosphate + Glycerone phosphate; tissue muscle; concentration(D-Fructose 1,6-bisphosphate) 1e-05 to 0.001 M, kcat 1.69 ± 0.09 s^-1, Km(D-Fructose 1,6-bisphosphate) 1.09e-05 ± 1.5e-06 M
  - D-Fructose 1,6-bisphosphate => Glycerone phosphate + D-Glyceraldehyde 3-phosphate; tissue muscle; Km(D-Fructose 1,6-bisphosphate) 6.2e-06 ± 6e-07 M, kcat 0.12 ± 0.015 s^-1, concentration(D-Fructose 1,6-bisphosphate) 1e-05 to 0.001 M
  - D-Fructose 1,6-bisphosphate => D-Glyceraldehyde 3-phosphate + Glycerone phosphate; tissue muscle; concentration(D-Fructose 1,6-bisphosphate) 1e-05 to 0.001 M, Km(D-Fructose 1,6-bisphosphate) 1.34e-05 ± 1.1e-06 M, kcat 0.026 ± 0.003 s^-1
  - D-Fructose 1,6-bisphosphate => D-Glyceraldehyde 3-phosphate + Glycerone phosphate; tissue muscle; rate law Michaelis-Menten; recombinant; kcat 42.2 ± 0.8 s^-1, concentration(D-Fructose 1,6-bisphosphate) 1e-05 to 0.001 M, Km(D-Fructose 1,6-bisphosphate) 5.1e-06 ± 1.9e-06 M
Oryctolagus cuniculus: fructose-bisphosphate aldolase (EC 4.1.2.13), ALDOA (P00883). Source: Purification and properties of rabbit heart muscle aldolase (PMID 12826).
  - D-Fructose 1,6-bisphosphate => Glycerone phosphate + D-Glyceraldehyde 3-phosphate; tissue heart; recombinant; pH 7.5, 25 °C; Km(D-Fructose 1,6-bisphosphate) 2e-05 M, concentration(D-Fructose 1,6-bisphosphate) 0 to 0.001 M
Oryctolagus cuniculus: fructose-bisphosphate aldolase (EC 4.1.2.13), ALDOA (P00883). Source: The catalytic activity of carboxypeptidase-degraded aldolase (PMID 13818028).
  - D-Fructose 1,6-bisphosphate => D-Glyceraldehyde 3-phosphate + Glycerone phosphate; tissue muscle; rate law Michaelis-Menten; pH 7.4, 30 °C; Km(D-Fructose 1,6-bisphosphate) 6.2e-05 M, concentration(unknown compound) 7e-09 M
  - D-Fructose 1,6-bisphosphate => D-Glyceraldehyde 3-phosphate + Glycerone phosphate; tissue muscle; pH 7.4, 30 °C; Km(D-Fructose 1,6-bisphosphate) 2e-05 M, concentration(unknown compound) 8e-08 M
Oryctolagus cuniculus: fructose-bisphosphate aldolase (EC 4.1.2.13), ALDOA (P00883). Source: Tyrosine nitration impairs mammalian aldolase A activity (PMID 14978198).
  - D-Fructose 1,6-bisphosphate => D-Glyceraldehyde 3-phosphate + Glycerone phosphate; tissue muscle; pH 7.5, 25 °C; concentration(unknown compound) 0.01 mg/ml, Km(D-Fructose 1,6-bisphosphate) 0.0001613 ± 2.87e-05 M, concentration(D-Fructose 1,6-bisphosphate) 0.0001 to 0.0016 M, Vmax 0.0004233 ± 3e-05 katal g^-1
  - D-Fructose 1,6-bisphosphate => D-Glyceraldehyde 3-phosphate + Glycerone phosphate; tissue muscle; pH 7.5, 25 °C; Km(D-Fructose 1,6-bisphosphate) 0.0001108 ± 3.36e-05 M, Vmax 0.000215 ± 7e-05 katal g^-1, concentration(unknown compound) 0.01 mg/ml, concentration(D-Fructose 1,6-bisphosphate) 0.0001 to 0.0016 M
Oryctolagus cuniculus: fructose-bisphosphate aldolase (EC 4.1.2.13), ALDOA (P00883). Source: New highly selective inhibitors of class II fructose-1,6-bisphosphate aldolases (PMID 15125960).
  - D-Fructose 1,6-bisphosphate => Glycerone phosphate + D-Glyceraldehyde 3-phosphate; tissue muscle; inhibited by Phosphoglycolohydroxamate; rate law Competitive inhibition; pH 7.6; Ki(Phosphoglycolohydroxamate) 1e-06 M, Km(D-Fructose 1,6-bisphosphate) 5.5e-05 M
  - D-Fructose 1,6-bisphosphate => Glycerone phosphate + D-Glyceraldehyde 3-phosphate; tissue muscle; inhibited by Phosphoglycolohydrazide; rate law Mixed inhibition; pH 7.6; Km(D-Fructose 1,6-bisphosphate) 5.5e-05 M, Ki(Phosphoglycolohydrazide) 0.00037 M
Oryctolagus cuniculus: fructose-bisphosphate aldolase (EC 4.1.2.13), ALDOA (P00883). Source: Hydroxynaphthaldehyde phosphate derivatives as potent covalent Schiff base inhibitors of fructose-1,6-bisphosphate aldolase (PMID 15807536).
  - D-Fructose 1,6-bisphosphate => D-Glyceraldehyde 3-phosphate + Glycerone phosphate; tissue muscle; inhibited by 1-Hydroxy-2-naphthaldehyde 6-phosphate; concentration(1-Hydroxy-2-naphthaldehyde 6-phosphate) 0.0001 to 0.0015 M, concentration(Enzyme) 1e-05 M, Km(D-Fructose 1,6-bisphosphate) 0.001 M
  - D-Fructose 1,6-bisphosphate => D-Glyceraldehyde 3-phosphate + Glycerone phosphate; tissue muscle; inhibited by 1-Hydroxy-2-naphthaldehyde 6-phosphate; rate law Slow-binding inhibition; recombinant; concentration(unknown compound) 5e-06 M, concentration(1-Hydroxy-2-naphthaldehyde 6-phosphate) 5e-05 to 0.001 M, Ki(1-Hydroxy-2-naphthaldehyde 6-phosphate) 2.4e-08 ± 5e-09 M
  - D-Fructose 1,6-bisphosphate => Glycerone phosphate + D-Glyceraldehyde 3-phosphate; tissue muscle; inhibited by Naphthyl 2,6-bisphosphate; Km(D-Fructose 1,6-bisphosphate) 0.00015 ± 1.5e-05 M, concentration(Naphthyl 2,6-bisphosphate) 5e-06 to 3e-05 M, concentration(D-Fructose 1,6-bisphosphate) 3e-05 to 0.001 M, Ki(Naphthyl 2,6-bisphosphate) 1.3e-05 ± 1e-06 M, concentration(Enzyme) 0.03 mg/ml
  - D-Fructose 1,6-bisphosphate => Glycerone phosphate + D-Glyceraldehyde 3-phosphate; tissue muscle; inhibited by Naphthyl 2,6-bisphosphate; rate law Competitive inhibition; recombinant; concentration(Naphthyl 2,6-bisphosphate) 5e-07 to 1.5e-06 M, concentration(unknown compound) 0.002 mg/ml, Ki(Naphthyl 2,6-bisphosphate) 2.8e-07 ± 3e-08 M, Km(D-Fructose 1,6-bisphosphate) 1.3e-05 ± 2e-06 M, concentration(D-Fructose 1,6-bisphosphate) 1e-05 to 0.0001 M
Oryctolagus cuniculus: fructose-bisphosphate aldolase (EC 4.1.2.13), ALDOA (P00883). Source: N-Sulfonyl hydroxamate derivatives as inhibitors of class II fructose-1,6-diphosphate aldolase (PMID 16236509).
  - D-Fructose 1,6-bisphosphate => D-Glyceraldehyde 3-phosphate + Glycerone phosphate; tissue muscle; recombinant; pH 7.6, 25 °C; concentration(D-Fructose 1,6-bisphosphate) 1e-05 to 0.001 M, Km(D-Fructose 1,6-bisphosphate) 1e-05 M, concentration(unknown compound) 0.002 mg/ml
  - D-Fructose 1,6-bisphosphate => D-Glyceraldehyde 3-phosphate + Glycerone phosphate; tissue muscle; inhibited by Phosphoglycolohydroxamate; rate law Inhibition; recombinant; pH 7.6, 25 °C; concentration(D-Fructose 1,6-bisphosphate) 1e-05 to 0.001 M, concentration(unknown compound) 0.002 mg/ml, Ki(Phosphoglycolohydroxamate) 1e-06 M
Oryctolagus cuniculus: fructose-bisphosphate aldolase (EC 4.1.2.13), ALDOA (P00883). Source: Thermodynamic analysis shows conformational coupling and dynamics confer substrate specificity in fructose-1,6-bisphosphate aldolase (PMID 17935305).
  - D-Fructose 1,6-bisphosphate => Glycerone phosphate + D-Glyceraldehyde 3-phosphate; Km(D-Fructose 1,6-bisphosphate) 5.1e-06 ± 4e-07 M, concentration(Enzyme) 0.002 mg/ml, concentration(D-Fructose 1,6-bisphosphate) 6e-07 to 6e-06 M, kcat 2.4 ± 0.2 s^-1
  - D-Fructose 1,6-bisphosphate => Glycerone phosphate + D-Glyceraldehyde 3-phosphate; Km(D-Fructose 1,6-bisphosphate) 4e-06 ± 4e-07 M, concentration(D-Fructose 1,6-bisphosphate) 3e-06 to 0.0001 M, concentration(Enzyme) 0.0005 mg/ml, kcat 7.6 ± 0.4 s^-1
  - D-Fructose 1,6-bisphosphate => Glycerone phosphate + D-Glyceraldehyde 3-phosphate; concentration(Enzyme) 0.0005 mg/ml, Km(D-Fructose 1,6-bisphosphate) 6e-06 ± 3e-07 M, concentration(D-Fructose 1,6-bisphosphate) 3e-06 to 0.0001 M, kcat 8.7 ± 0.5 s^-1
  - D-Fructose 1,6-bisphosphate => D-Glyceraldehyde 3-phosphate + Glycerone phosphate; Km(D-Fructose 1,6-bisphosphate) 6.8e-06 ± 3e-07 M, concentration(D-Fructose 1,6-bisphosphate) 3e-06 to 0.0001 M, kcat 9.7 ± 0.5 s^-1, concentration(Enzyme) 0.0005 mg/ml
  - D-Fructose 1,6-bisphosphate => Glycerone phosphate + D-Glyceraldehyde 3-phosphate; concentration(D-Fructose 1,6-bisphosphate) 4.5e-06 to 3.5e-05 M, kcat 1.3 ± 0.1 s^-1, Km(D-Fructose 1,6-bisphosphate) 7.1e-06 ± 4e-07 M, concentration(Enzyme) 0.0011 mg/ml
  - D-Fructose 1,6-bisphosphate => Glycerone phosphate + D-Glyceraldehyde 3-phosphate; kcat 7.2 ± 0.4 s^-1, concentration(Enzyme) 0.0005 mg/ml, concentration(D-Fructose 1,6-bisphosphate) 5e-06 to 8e-05 M, Km(D-Fructose 1,6-bisphosphate) 8.5e-06 ± 4e-07 M
  - D-Fructose 1,6-bisphosphate => D-Glyceraldehyde 3-phosphate + Glycerone phosphate; concentration(Enzyme) 0.018 mg/ml, Km(D-Fructose 1,6-bisphosphate) 0.0002 ± 1e-05 M, concentration(D-Fructose 1,6-bisphosphate) 2e-05 to 0.0006 M, kcat 0.097 ± 0.006 s^-1
  - D-Fructose 1,6-bisphosphate => Glycerone phosphate + D-Glyceraldehyde 3-phosphate; concentration(D-Fructose 1,6-bisphosphate) 6e-06 to 0.0002 M, Km(D-Fructose 1,6-bisphosphate) 8.6e-06 M, concentration(Enzyme) 0.0013 mg/ml, kcat 14 s^-1
Oryctolagus cuniculus: fructose-bisphosphate aldolase (EC 4.1.2.13), ALDOA (P00883). Source: Kinetic properties of fructose bisphosphate aldolase from Trypanosoma brucei compared to aldolase from rabbit muscle and Staphylococcus aureus (PMID 1857377).
  - D-Fructose 1,6-bisphosphate => Glycerone phosphate + D-Glyceraldehyde 3-phosphate; tissue muscle; rate law Michaelis-Menten; pH 5.5, 25 °C; Km(D-Fructose 1,6-bisphosphate) 4.59e-05 M, concentration(D-Fructose 1,6-bisphosphate) 0 to 0.00045 M, kcat 1.633 s^-1
  - D-Fructose 1,6-bisphosphate => D-Glyceraldehyde 3-phosphate + Glycerone phosphate; tissue muscle; rate law Michaelis-Menten; pH 7.6, 25 °C; kcat 5.467 s^-1, concentration(D-Fructose 1,6-bisphosphate) 0 to 0.00012 M, Km(D-Fructose 1,6-bisphosphate) 1.28e-05 M
  - D-Fructose 1,6-bisphosphate => D-Glyceraldehyde 3-phosphate + Glycerone phosphate; tissue muscle; rate law Michaelis-Menten; pH 9.3, 25 °C; Km(D-Fructose 1,6-bisphosphate) 5.52e-05 M, kcat 4.017 s^-1, concentration(D-Fructose 1,6-bisphosphate) 0 to 0.00055 M
  - Glycerone phosphate + D-Glyceraldehyde 3-phosphate => D-Fructose 1,6-bisphosphate; tissue muscle; rate law Michaelis-Menten; pH 7.6, 25 °C; kcat 10.28 s^-1, Km(D-Glyceraldehyde 3-phosphate) 4.9e-05 M
  - D-Glyceraldehyde 3-phosphate + Glycerone phosphate => D-Fructose 1,6-bisphosphate; tissue muscle; rate law Michaelis-Menten; pH 7.6, 25 °C; Km(Glycerone phosphate) 7.5e-05 M, kcat 10.28 s^-1
  - D-Fructose 1,6-bisphosphate => D-Glyceraldehyde 3-phosphate + Glycerone phosphate; tissue muscle; inhibited by ATP; rate law Competitive inhibition; pH 7.6, 25 °C; Ki(ATP) 0.00028 M
  - D-Fructose 1,6-bisphosphate => Glycerone phosphate + D-Glyceraldehyde 3-phosphate; tissue muscle; inhibited by ADP; rate law Competitive inhibition; pH 7.6, 25 °C; Ki(ADP) 0.00073 M
  - D-Fructose 1,6-bisphosphate => D-Glyceraldehyde 3-phosphate + Glycerone phosphate; tissue muscle; inhibited by AMP; rate law Competitive inhibition; pH 7.6, 25 °C; Ki(AMP) 0.00317 M
  - D-Fructose 1,6-bisphosphate => Glycerone phosphate + D-Glyceraldehyde 3-phosphate; tissue muscle; inhibited by Diphosphate; rate law Competitive inhibition; pH 7.6, 25 °C; Ki(Diphosphate) 0.00087 M
  - D-Fructose 1,6-bisphosphate => D-Glyceraldehyde 3-phosphate + Glycerone phosphate; tissue muscle; inhibited by Phosphate; rate law Competitive inhibition; pH 7.6, 25 °C; Ki(Phosphate) 0.00096 M
Oryctolagus cuniculus: fructose-bisphosphate aldolase (EC 4.1.2.13), ALDOA (P00883). Source: Enzymatic properties of fish muscle aldolase (PMID 2924547).
  - D-Fructose 1,6-bisphosphate => D-Glyceraldehyde 3-phosphate + Glycerone phosphate; tissue muscle; rate law Michaelis-Menten; pH 7.5; Km(D-Fructose 1,6-bisphosphate) 2.1e-05 M, concentration(D-Fructose 1,6-bisphosphate) 0.0005 M
Oryctolagus cuniculus: fructose-bisphosphate aldolase (EC 4.1.2.13), ALDOA (P00883). Source: Concentration and partitioning of intermediates in the fructose bisphosphate aldolase reaction. Comparison of the muscle and liver enzymes (PMID 3805004).
  - D-Fructose 1,6-bisphosphate => D-Glyceraldehyde 3-phosphate + Glycerone phosphate; tissue muscle; inhibited by Erythrose-4-phosphate; rate law Noncompetitive inhibition; pH 7.5; concentration(D-Fructose 1,6-bisphosphate) 0.0001 to 0.0005 M, concentration(Erythrose-4-phosphate) 0 to 0.0001 M, Ki(Erythrose-4-phosphate) 0.0002 M
Oryctolagus cuniculus: fructose-bisphosphate aldolase (EC 4.1.2.13), ALDOA (P00883). Source: Properties of the phosphonomethyl isosteres of two phosphate ester glycolytic intermediates (PMID 4377104).
  - D-Fructose 1,6-bisphosphate => Glycerone phosphate + D-Glyceraldehyde 3-phosphate; tissue muscle; rate law Michaelis-Menten; pH 7.5; Km(D-Fructose 1,6-bisphosphate) 2e-06 ± 2e-07 M
Oryctolagus cuniculus: fructose-bisphosphate aldolase (EC 4.1.2.13), ALDOA (P00883). Source: Molecular and catalytic properties of aldolase C (PMID 4982047).
  - D-Fructose 1,6-bisphosphate => Glycerone phosphate + D-Glyceraldehyde 3-phosphate; tissue muscle; rate law Michaelis-Menten; pH 7.5, 25 °C; concentration(unknown compound) 0.0007 mg/ml, Vmax 48.33 mol s^-1 mol^-1, Km(D-Fructose 1,6-bisphosphate) 3e-06 M
  - D-Glyceraldehyde 3-phosphate + Glycerone phosphate => D-Fructose 1,6-bisphosphate; tissue muscle; rate law Michaelis-Menten; pH 7.5, 25 °C; Km(Glycerone phosphate) 0.002 M, Vmax 166.7 mol s^-1 mol^-1, concentration(Glycerone phosphate) 0.002 M
  - D-Glyceraldehyde 3-phosphate + Glycerone phosphate => D-Fructose 1,6-bisphosphate; tissue muscle; rate law Michaelis-Menten; pH 7.5, 25 °C; Vmax 166.7 mol s^-1 mol^-1, Km(D-Glyceraldehyde 3-phosphate) 0.001 M, concentration(D-Glyceraldehyde 3-phosphate) 0.0017 M
Oryctolagus cuniculus: fructose-bisphosphate aldolase (EC 4.1.2.13), ALDOA (P00883). Source: The use of diazenedicarboxylic acid derivatives for protein cross-linking. Use of diazene for S-S cross-linking of aldolase (PMID 510289).
  - D-Fructose 1,6-bisphosphate => Glycerone phosphate + D-Glyceraldehyde 3-phosphate; tissue muscle; pH 7.5, 25 °C; Km(D-Fructose 1,6-bisphosphate) 6.25e-06 M, Vmax 0.0001067 mol s^-1 g^-1, concentration(D-Fructose 1,6-bisphosphate) 0 to 0.002 M
  - D-Fructose 1,6-bisphosphate => D-Glyceraldehyde 3-phosphate + Glycerone phosphate; tissue muscle; pH 7.5, 25 °C; Km(D-Fructose 1,6-bisphosphate) 3.4e-06 M, Vmax 0.0002633 mol s^-1 g^-1, concentration(D-Fructose 1,6-bisphosphate) 0 to 0.002 M
Oryctolagus cuniculus: fructose-bisphosphate aldolase (EC 4.1.2.13), ALDOA (P00883). Source: Catalytic and immunochemical properties of homomeric and heteromeric combinations of aldolase subunits (PMID 5542002).
  - D-Fructose 1,6-bisphosphate => D-Glyceraldehyde 3-phosphate + Glycerone phosphate; rate law Michaelis-Menten; pH 7.5, 25 °C; Vmax 0.00025 to 0.0003 mol s^-1 g^-1, Km(D-Fructose 1,6-bisphosphate) 4e-06 M
  - D-Fructose 1,6-bisphosphate => Glycerone phosphate + D-Glyceraldehyde 3-phosphate; tissue brain; rate law Michaelis-Menten; pH 7.5, 25 °C; Vmax 0.0002 to 0.0002333 mol s^-1 g^-1, Km(D-Fructose 1,6-bisphosphate) 3e-06 M
  - D-Fructose 1,6-bisphosphate => Glycerone phosphate + D-Glyceraldehyde 3-phosphate; tissue brain; rate law Michaelis-Menten; pH 7.5, 25 °C; Km(D-Fructose 1,6-bisphosphate) 3e-06 M, Vmax 0.0001667 to 0.0002 mol s^-1 g^-1
  - D-Fructose 1,6-bisphosphate => D-Glyceraldehyde 3-phosphate + Glycerone phosphate; tissue brain; rate law Michaelis-Menten; pH 7.5, 25 °C; Km(D-Fructose 1,6-bisphosphate) 3e-06 M, Vmax 0.0001333 to 0.0001667 mol s^-1 g^-1
Oryctolagus cuniculus: fructose-bisphosphate aldolase (EC 4.1.2.13), ALDOA (P00883). Source: Specificity of fructose-1,6-P2 aldolase (muscle) and partition of the enzyme among catalytic intermediates in the steady state (PMID 833139).
  - D-Fructose 1,6-bisphosphate => Glycerone phosphate + D-Glyceraldehyde 3-phosphate; tissue muscle; pH 8, 4 °C; kcat 0.55 s^-1
Oryctolagus cuniculus: fructose-bisphosphate aldolase (EC 4.1.2.13), ALDOA (P00883). Source: Disruption of the aldolase A tetramer into catalytically active monomers (PMID 8643582).
  - D-Fructose 1,6-bisphosphate => D-Glyceraldehyde 3-phosphate + Glycerone phosphate; recombinant; pH 7.4, 30 °C; Km(D-Fructose 1,6-bisphosphate) 1.77e-05 ± 2.2e-06 M, concentration(D-Fructose 1,6-bisphosphate) 2.5e-06 to 8e-05 M, Vmax 0.0002467 ± 2.167e-05 katal g^-1
  - D-Fructose 1,6-bisphosphate => Glycerone phosphate + D-Glyceraldehyde 3-phosphate; Km(D-Fructose 1,6-bisphosphate) 1.51e-05 ± 2.2e-06 M, Vmax 0.0003017 ± 1.833e-05 katal g^-1, concentration(D-Fructose 1,6-bisphosphate) 2.5e-06 to 8e-05 M
  - D-Fructose 1,6-bisphosphate => Glycerone phosphate + D-Glyceraldehyde 3-phosphate; concentration(D-Fructose 1,6-bisphosphate) 2.5e-06 to 8e-05 M, Km(D-Fructose 1,6-bisphosphate) 1.54e-05 ± 2e-06 M, Vmax 0.0002217 ± 1.833e-05 katal g^-1
  - D-Fructose 1,6-bisphosphate => D-Glyceraldehyde 3-phosphate + Glycerone phosphate; Km(D-Fructose 1,6-bisphosphate) 1.18e-05 ± 1.5e-06 M, concentration(D-Fructose 1,6-bisphosphate) 2.5e-06 to 8e-05 M, Vmax 0.0002667 ± 1.167e-05 katal g^-1
  - D-Fructose 1,6-bisphosphate => D-Glyceraldehyde 3-phosphate + Glycerone phosphate; concentration(D-Fructose 1,6-bisphosphate) 2.5e-06 to 8e-05 M, Km(D-Fructose 1,6-bisphosphate) 4.3e-06 ± 5e-07 M, Vmax 7e-05 ± 1.667e-06 katal g^-1
  - D-Fructose 1,6-bisphosphate => Glycerone phosphate + D-Glyceraldehyde 3-phosphate; recombinant; pH 7.4, 25 °C; specific enz. activity 0.0002833 ± 1e-05 katal g^-1, concentration(unknown compound) 0.0003 to 0.0009 mg/ml, Km(D-Fructose 1,6-bisphosphate) 1.71e-05 M, concentration(D-Fructose 1,6-bisphosphate) 2.5e-06 to 8e-05 M
  - D-Fructose 1,6-bisphosphate => Glycerone phosphate + D-Glyceraldehyde 3-phosphate; concentration(D-Fructose 1,6-bisphosphate) 2.5e-06 to 8e-05 M, Km(D-Fructose 1,6-bisphosphate) 7.4e-06 M, concentration(Enzyme) 0.0003 to 0.0009 mg/ml, specific enz. activity 0.0001917 ± 1.333e-05 katal g^-1
Oryctolagus cuniculus: fructose-bisphosphate aldolase (EC 4.1.2.13), ALDOB (P79226). Source: Concentration and partitioning of intermediates in the fructose bisphosphate aldolase reaction. Comparison of the muscle and liver enzymes (PMID 3805004).
  - D-Fructose 1,6-bisphosphate => Glycerone phosphate + D-Glyceraldehyde 3-phosphate; tissue liver; inhibited by Erythrose-4-phosphate; rate law Noncompetitive inhibition; pH 7.5; concentration(Erythrose-4-phosphate) 0 to 0.0001 M, Ki(Erythrose-4-phosphate) 4e-05 M, concentration(D-Fructose 1,6-bisphosphate) 0.0001 to 0.0005 M
Oryctolagus cuniculus: fructose-bisphosphate aldolase (EC 4.1.2.13), ALDOB (P79226). Source: Molecular and catalytic properties of aldolase C (PMID 4982047).
  - D-Fructose 1,6-bisphosphate => Glycerone phosphate + D-Glyceraldehyde 3-phosphate; tissue liver; rate law Michaelis-Menten; pH 7.5, 25 °C; Km(D-Fructose 1,6-bisphosphate) 1e-09 M, Vmax 4.167 mol s^-1 mol^-1, concentration(unknown compound) 0.0007 mg/ml
  - Glycerone phosphate + D-Glyceraldehyde 3-phosphate => D-Fructose 1,6-bisphosphate; tissue liver; rate law Michaelis-Menten; pH 7.5, 25 °C; concentration(Glycerone phosphate) 0.002 M, Vmax 43.33 mol s^-1 mol^-1, Km(Glycerone phosphate) 0.0004 M
  - D-Glyceraldehyde 3-phosphate + Glycerone phosphate => D-Fructose 1,6-bisphosphate; tissue liver; rate law Michaelis-Menten; pH 7.5, 25 °C; Vmax 43.33 mol s^-1 mol^-1, Km(D-Glyceraldehyde 3-phosphate) 0.0003 M, concentration(D-Glyceraldehyde 3-phosphate) 0.002 M
Oryctolagus cuniculus: fructose-bisphosphate aldolase (EC 4.1.2.13), ALDOB (P79226). Source: Catalytic and immunochemical properties of homomeric and heteromeric combinations of aldolase subunits (PMID 5542002).
  - D-Fructose 1,6-bisphosphate => D-Glyceraldehyde 3-phosphate + Glycerone phosphate; rate law Michaelis-Menten; pH 7.5, 25 °C; Vmax 1.667e-05 to 1.667e-05 mol s^-1 g^-1, Km(D-Fructose 1,6-bisphosphate) 1e-06 M
  - D-Fructose 1,6-bisphosphate => Glycerone phosphate + D-Glyceraldehyde 3-phosphate; rate law Michaelis-Menten; pH 7.5, 25 °C; Km(D-Fructose 1,6-bisphosphate) 2e-06 M, Vmax 3.5e-05 mol s^-1 g^-1
  - D-Fructose 1,6-bisphosphate => D-Glyceraldehyde 3-phosphate + Glycerone phosphate; rate law Michaelis-Menten; pH 7.5, 25 °C; Vmax 5.167e-05 mol s^-1 g^-1, Km(D-Fructose 1,6-bisphosphate) 2e-06 M
  - D-Fructose 1,6-bisphosphate => D-Glyceraldehyde 3-phosphate + Glycerone phosphate; rate law Michaelis-Menten; pH 7.5, 25 °C; Vmax 6.667e-05 mol s^-1 g^-1, Km(D-Fructose 1,6-bisphosphate) 2e-06 M
Pagrus major: fructose-bisphosphate aldolase (EC 4.1.2.13). Source: Enzymatic properties of fish muscle aldolase (PMID 2924547).
  - D-Fructose 1,6-bisphosphate => Glycerone phosphate + D-Glyceraldehyde 3-phosphate; tissue muscle; rate law Michaelis-Menten; pH 7.5; Km(D-Fructose 1,6-bisphosphate) 2.5e-05 M, Vmax 0.0005383 katal g^-1, concentration(D-Fructose 1,6-bisphosphate) 2e-05 to 0.0005 M
  - D-Fructose 1,6-bisphosphate => D-Glyceraldehyde 3-phosphate + Glycerone phosphate; tissue muscle; inhibited by ATP; rate law Competitive inhibition; pH 7.5; concentration(ATP) 0.004 M, Ki(ATP) 0.00051 M, concentration(D-Fructose 1,6-bisphosphate) 2e-05 to 0.0005 M
Pisum sativum: fructose-bisphosphate aldolase (EC 4.1.2.13), P46256, P46257. Source: Distinction between Cytosol and Chloroplast Fructose-Bisphosphate Aldolases from Pea, Wheat, and Corn Leaves (PMID 16664617).
  - D-Fructose 1,6-bisphosphate => Glycerone phosphate + D-Glyceraldehyde 3-phosphate; tissue leaf; rate law Michaelis-Menten; pH 7.5, 20 °C; concentration(D-Fructose 1,6-bisphosphate) 2e-06 to 1.8e-05 M, Km(D-Fructose 1,6-bisphosphate) 1.6e-06 M
Pisum sativum: fructose-bisphosphate aldolase (EC 4.1.2.13), P46257, P46256. Source: Chloroplast and cytoplasmic enzymes 1, 2, 3. Subunit structure of pea leaf aldolases (PMID 1155947).
  - D-Fructose 1,6-bisphosphate => Glycerone phosphate + D-Glyceraldehyde 3-phosphate; rate law Michaelis-Menten; Km(D-Fructose 1,6-bisphosphate) 2e-05 M
Pisum sativum: fructose-bisphosphate aldolase (EC 4.1.2.13), Q01516, Q01517. Source: Chloroplast and cytoplasmic enzymes 1, 2, 3. Subunit structure of pea leaf aldolases (PMID 1155947).
  - D-Fructose 1,6-bisphosphate => D-Glyceraldehyde 3-phosphate + Glycerone phosphate; rate law Michaelis-Menten; Km(D-Fructose 1,6-bisphosphate) 2e-05 M
Pisum sativum: fructose-bisphosphate aldolase (EC 4.1.2.13), Q01516, Q01517. Source: Distinction between Cytosol and Chloroplast Fructose-Bisphosphate Aldolases from Pea, Wheat, and Corn Leaves (PMID 16664617).
  - D-Fructose 1,6-bisphosphate => D-Glyceraldehyde 3-phosphate + Glycerone phosphate; tissue leaf; rate law Michaelis-Menten; pH 7.5, 20 °C; Km(D-Fructose 1,6-bisphosphate) 9.1e-06 M, concentration(D-Fructose 1,6-bisphosphate) 2e-06 to 1.8e-05 M
Plasmodium falciparum: fructose-bisphosphate aldolase (EC 4.1.2.13), FBPA (P14223). Source: Construction and validation of a detailed kinetic model of glycolysis in Plasmodium falciparum (PMID 25693925).
  - D-Fructose 1,6-bisphosphate => D-Glyceraldehyde 3-phosphate + Glycerone phosphate; Kd(Glycerone phosphate) 0.00011 M, Kd(D-Fructose 1,6-bisphosphate) 6.84e-05 M, Kd(D-Glyceraldehyde 3-phosphate) 4.6e-05 M, Keq 9e-05 M, Vmax 0.0009493 M s^-1